A KEGG ortholog group

## Functional classification
  KEGG Orthology (KO) > Brite Hierarchies > Protein families: signaling and cellular processes > CD molecules
  CD molecules > Proteins

This ortholog is leukocyte-associated Ig-like receptor.
KEGG ortholog K06725
Symbol: LAIR, CD305_6

## Genes in model organisms
  Homo sapiens (human): LAIR1, LAIR2
  Mus musculus (house mouse): Lair1
  Rattus norvegicus (rat): Lair1

## References
  Meyaard L et al. LAIR-1, a novel inhibitory receptor expressed on human mononuclear leukocytes. Immunity 7:283-90 (1997) PMID:9285412
